Pathway: CMP-3-deoxy-D-manno-octulosonate biosynthesis
Organism: Pseudoalteromonas translucida (strain TAC 125)

Class: Nucleotide-sugar biosynthesis

Sub-pathway: CMP-3-deoxy-D-manno-octulosonate from 3-deoxy-D-manno-octulosonate and CTP
Step 1 of 1: 3-deoxy-manno-octulosonate cytidylyltransferase, gene kdsB (PSHAa1658), UniProt Q3IGX8, EC 2.7.7.38
  3-deoxy-alpha-D-manno-oct-2-ulosonate + CTP = CMP-3-deoxy-beta-D-manno-octulosonate + diphosphate [RHEA:23448]
  Location: Cytoplasm
  Function: Activates KDO (a required 8-carbon sugar) for incorporation into bacterial lipopolysaccharide in Gram-negative bacteria.
  Evidence for the pathway: by sequence model
